The role of Monosaccharide Transport Proteins in carbohydrate assimilation, distribution, metabolism and homeostasis
The role of Monosaccharide Transport Proteins in carbohydrate assimilation, distribution, metabolism and homeostasis. Anthony J. Cura, et al. Compr Physiol. ;2(2):863-914. PMC3430470, F5

The major pathways for monosaccharide metabolism in cells and their intracellular locations are shown in schematic. The 3 compartments are cytoplasm, mitochondrion and endoplasmic reticulum (ER). Glucose (Glc), Galactose (Gal) and Fructose (Frc) enter and exit the cell on Class 1, 2 and 3 GLUTs. Lactate (produce by glycolysis) can enter or leave the cell on monocarboxylate transporters (MCTs). Galactose and glucose enter glycolysis as glucose-6-phosphate (G-6-P). Fructose enters at later steps in the glycolytic pathway as either dihydroxyacetone phosphate or glyceraldehyde-3-phosphate. Glycolysis produces 2 ATP molecules per entering glucose molecule. The Pentose phosphate pathway produces to NADPH molecules and mitochondrial oxidative phosphorylation produces 34–36 ATP molecules per glucose. Gluconeogenesis, which can be fed by pyruvate, amino acids or glycerol, produces G-6-P which is transported into the ER by a G-6-P/Pi antiporter (G6PT), dephosphorylated to Glc, which is then exported to the cytoplasm by ER GLUTs. G-6-P is converted reversibly to a useful glucose storage form (glycogen) by glycogen synthesis. Anabolic use of Glc, Gal or Frc in membrane protein and lipid glycosylation is not shown.

Text mining of the figure suggests these Homo sapiens genes: C3, GAL, C2
